MNXR201451: reaction in the MetaNetX namespace

Reaction: formaldehyde + CO2 + a 2'-deoxyadenosine in single-stranded DNA + succinate = 2-oxoglutarate + an N(1)-methyl-2'-deoxyadenosine in single-stranded DNA + O2
Not balanced or not checked.
Compounds:
- formaldehyde (MNXM1364673; chebi:16842), CH2O, charge 0, SMILES [H]C([H])=O
- CO2 (MNXM13; chebi:16526), CO2, charge 0, SMILES O=C=O
- a 2'-deoxyadenosine in single-stranded DNA (MNXM1563318; rheaG:17896)
- succinate (MNXM25; chebi:30031), C4H4O4, charge -2, SMILES O=C([O-])CCC(=O)[O-]
- 2-oxoglutarate (MNXM1368744; chebi:16810), C5H4O5, charge -2, SMILES O=C([O-])CCC(=O)C(=O)[O-]
- an N(1)-methyl-2'-deoxyadenosine in single-stranded DNA (MNXM1563317; rheaG:17895)
- O2 (MNXM735438; chebi:15379), O2, charge 0, SMILES O=O

The same reaction in each source database:
- Rhea 70447: an N(1)-methyl-2'-deoxyadenosine in single-stranded DNA + 2-oxoglutarate + O2 = a 2'-deoxyadenosine in single-stranded DNA + formaldehyde + succinate + CO2 + H(+)
